PPN1 (SGD:S000002860)
Organism: Saccharomyces cerevisiae S288C
Type: Gene Ontology causal activity model

Annotated activities:
- PPN1 has endopolyphosphatase activity [mutant phenotype: PMID 11447286]
- PPN1 has exopolyphosphatase activity [mutant phenotype: PMID 16862600]
- PPN1 acts in polyphosphate metabolic process [mutant phenotype: PMID 11447286]
- PPN1 acts in polyphosphate catabolic process [direct assay: PMID 17009950]
Other statements:
- PPN1 (located in cytosol) [direct assay: PMID 17009950]
- PPN1 (located in fungal-type vacuole membrane) [mutant phenotype: PMID 11566881]
- PPN1 (located in fungal-type vacuole) [high throughput direct assay: PMID 26928762]
- PPN1 (located in nucleus) [mutant phenotype: PMID 16862600]